Organism: Anaplasma phagocytophilum (strain HZ)

Member: Phosphate acyltransferase, gene plsX (APH_0316), UniProt Q2GL23, EC 2.3.1.274
  a fatty acyl-[ACP] + phosphate = an acyl phosphate + holo-[ACP] [RHEA:42292]
  Location: Cytoplasm
  Function: Catalyzes the reversible formation of acyl-phosphate (acyl-PO(4)) from acyl-[acyl-carrier-protein] (acyl-ACP). This enzyme utilizes acyl-ACP as fatty acyl donor, but not acyl-CoA.
  Evidence for the pathway: by sequence model
Member: Glycerol-3-phosphate acyltransferase, gene plsY (APH_0017), UniProt Q2GLU7, EC 2.3.1.275
  an acyl phosphate + sn-glycerol 3-phosphate = a 1-acyl-sn-glycero-3-phosphate + phosphate [RHEA:34075]
  Location: Cell inner membrane; Multi-pass membrane protein
  Evidence for the pathway: by sequence model

Pathway: phospholipid metabolism (lipid metabolism) in Anaplasma phagocytophilum (strain HZ).
